Deoxycholoyl-CoA (cpd11228) in ModelSEED biochemistry

formula C45H70N7O19P3S, charge -4, mass 1138.0; SMILES C[C@H](CCC(=O)SCCNC(=O)CCNC(=O)[C@H](O)C(C)(C)COP(=O)([O-])OP(=O)([O-])OC[C@H]1O[C@@H](n2cnc3c(N)ncnc32)[C@H](O)[C@@H]1OP(=O)([O-])[O-])[C@H]1CC[C@H]2[C@@H]3CC[C@@H]4C[C@H](O)CC[C@]4(C)[C@H]3C[C@H](O)[C@]12C; InChIKey YTGXPYMXYISPEB-SIQRDODDSA-J

Synonyms: 3'-phosphonatoadenosine 5'-{3-[(3R)-4-({3-[(2-{[3alpha,12alpha-dihydroxy-5beta-cholan-24-oyl]sulfanyl}ethyl)amino]-3-oxopropyl}amino)-3-hydroxy-2,2-dimethyl-4-oxobutyl] diphosphate}; 3alpha,12alpha-dihydroxy-cholan-24-oyl-CoA; deoxycholoyl-CoA tetraanion; deoxycholoyl-coenzyme A(4-); deoxycholyl-CoA; deoxycholyl-CoA(4-); deoxycholyl-coenzyme A(4-)

KEGG C15560; MetaCyc DEOXYCHOLYL-COA; ChEBI 58810

Formed in:
- NADH + H+ + 3-oxo-deoxycholyl-CoA <=> NAD + Deoxycholoyl-CoA (rxn18916)
- Choloyl-CoA => Cholate + Deoxycholoyl-CoA (rxn43170, EC 2.8.3.25)
- NADH + H+ => NAD + Deoxycholoyl-CoA (rxn48356)
- ATP + CoA + Deoxycholate <=> PPi + AMP + Deoxycholoyl-CoA (rxn52406)
Consumed in:
- H2O + Deoxycholoyl-CoA => CoA + H+ + Deoxycholate (rxn05048, EC 3.1.2.26)
- Cholate + Deoxycholoyl-CoA <=> Choloyl-CoA + Deoxycholate (rxn52807)
- Deoxycholoyl-CoA + Allocholate <=> Deoxycholate + allocholoyl-CoA (rxn53561)
- Deoxycholoyl-CoA + beta-Muricholate <=> Deoxycholate + beta-muricholoyl-CoA (rxn53566)
- Ursodiol + Deoxycholoyl-CoA <=> Deoxycholate + Ursodeoxycholoyl-CoA (rxn53569)